Relations of Homo sapiens GPC5 in Comparative Toxicogenomics Database, through Pathway Commons
This database curates links between chemicals and genes. Its gene-to-gene pairs are inferred by rule, often only because both genes are linked to the same chemical, so the cited papers may not show a direct effect.

GPC5 has its expression controlled by NOG [PMID 27188386].
GPC5 is affected by Aflatoxin B2 alpha [PMID 30157460]; CGP 52608 [PMID 28238834]; N(alpha)-methyl-L-tryptophan [PMID 31054353]; O-methyleugenol [PMID 32234424]; aflatoxin B1 [PMID 27153756, 30157460, 32234424]; atrazine [PMID 22378314]; azaspiracid [PMID 28939011]; benzo[a]pyrene [PMID 20106945, 27901495, 30157460]; benzo[e]pyrene [PMID 30157460]; birabresib [PMID 35486664]; bisphenol A [PMID 25181051, 28505145, 31601247, 31715268]; bisphenol F [PMID 31601247]; dinophysistoxin 1 [PMID 28939011]; dorsomorphin [PMID 27188386]; ethylparaben [PMID 37690743]; folic acid [PMID 21867686]; fulvestrant [PMID 31601247]; methapyrilene [PMID 30157460]; paracetamol [PMID 29067470]; sulforaphane [PMID 31838189]; triclosan [PMID 30510588]; urethane [PMID 28818685]; valproic acid [PMID 23179753, 24383497, 26272509, 27188386, 28001369, 29154799].
GPC5 is in a complex with RORA.